A glycan

Properties:
* Mass: 573.5 (Cer)
* Composition: (Gal)1 (Glc)1 (Neu)1 (Cer)1

This glycan is GM3 analog.
KEGG glycan G06587
Also called: (Gal)1 (Glc)1 (Neu)1 (Cer)1

Cross-references:
* CCSD
* GlyTouCan: G03412LW
* JCGGDB: JCGG-STR024208
